Reaction: a tetrahydrofolate + N-formimidoyl-L-glutamate = L-glutamate + 5-formimidoyltetrahydrofolate
Not balanced or not checked.
Compounds:
- a tetrahydrofolate (MNXM13027; metacycM:THF-GLU-N), C19H21N7O5*, charge -1, SMILES [*]C(=O)CC[C@H](NC(=O)C1=CC=C(NC[C@H]2CNC3=C(N2)C(=O)NC(N)=N3)C=C1)C(=O)[O-]
- N-formimidoyl-L-glutamate (MNXM496; chebi:58928), C6H9N2O4, charge -1, SMILES [NH2+]=CN[C@@H](CCC(=O)[O-])C(=O)[O-]
- L-glutamate (MNXM741173; chebi:29985), C5H8NO4, charge -1, SMILES [NH3+][C@@H](CCC(=O)[O-])C(=O)[O-]
- 5-formimidoyltetrahydrofolate (MNXM741400; metacycM:CPD-671), C20H22N8O5*, charge -1, SMILES [*]C(=O)CC[C@H](NC(=O)C1=CC=C(NC[C@H]2CNC3=C(C(=O)NC(N)=N3)N2C=N)C=C1)C(=O)[O-]

The same reaction in each source database:
- MetaCyc: 5-formimidoyltetrahydrofolate + L-glutamate <= N-formimino-L-glutamate + a tetrahydrofolate

Names: glutamate formimidoyltransferase
EC numbers: 2.1.2.5 (glutamate formimidoyltransferase)
Source identifiers: MetaCyc GLUTAMATE-FORMIMINOTRANSFERASE-RXN
MetaNetX MNXR115928
